Relations of Homo sapiens DUBR in Comparative Toxicogenomics Database, through Pathway Commons
Pathway Commons computed the links between genes from records about chemicals. Many just mean that two genes share a chemical or a treatment in the cited papers.

DUBR has its expression controlled by NOG [PMID 27188386].
DUBR is affected by 17beta-hydroxy-5alpha-androstan-3-one [PMID 29581250]; acrylamide [PMID 32763439]; benzo[a]pyrene [PMID 32234424]; bisphenol A [PMID 31601247]; cisplatin [PMID 27392435]; dorsomorphin [PMID 27188386]; doxorubicin [PMID 29803840]; mercury dibromide [PMID 26272509, 27188386]; methotrexate [PMID 24449571]; methylmercury chloride [PMID 26272509, 27188386]; phenylmercury acetate [PMID 26272509, 27188386]; thimerosal [PMID 27188386]; trichostatin A [PMID 27188386]; valproic acid [PMID 24935251, 25192806, 25979313, 26272509, 27188386, 28001369]; vorinostat [PMID 27188386].